Type: protein
Organism: Homo sapiens

Targets:
1. [this protein] down-regulates Angiogenesis (phenotype) (indirect). PMID 22538441
2. [this protein] up-regulates the activity of SMAD3 by binding. PMID 22538441
3. [this protein] down-regulates the quantity of C3 by binding. PMID 28345259
4. [this protein] down-regulates the quantity of C4B by binding. PMID 28345259

Regulator: CSMD1
Identifier: Q96PZ7
Protein name: CUB and sushi domain-containing protein 1